MNXR157240: Fatty acid transport,C16:4(6Z,9Z,12Z,15Z) (Plastid to cytosol)

Reaction: (6Z,9Z,12Z,15Z)-hexadecatetraenoate (C16:4) (MNXM1093119) [side 1] = (6Z,9Z,12Z,15Z)-hexadecatetraenoate (C16:4) (MNXM1093119) [side 2]
Mass and charge balanced. Transport between compartments.
Compounds:
- (6Z,9Z,12Z,15Z)-hexadecatetraenoate (C16:4) (MNXM1093119; biggM:hd691215ea)

The same reaction in each source database:
- BiGG FAC1646Z9Z12Z15Zt_c (Fatty acid transport,C16:4(6Z,9Z,12Z,15Z) (Plastid to cytosol)): (6Z,9Z,12Z,15Z)-hexadecatetraenoate (C16:4) [cytosol] = (6Z,9Z,12Z,15Z)-hexadecatetraenoate (C16:4) [chloroplast]
